Pathway: UDP-4-deoxy-4-formamido-beta-L-arabinose biosynthesis
Organism: Serratia proteamaculans (strain 568)

Class: Nucleotide-sugar biosynthesis

Sub-pathway: UDP-4-deoxy-4-formamido-beta-L-arabinose from UDP-alpha-D-glucuronate
Step 1 of 3: Bifunctional polymyxin resistance protein ArnA, gene arnA (Spro_2156), UniProt A8GDR7, EC 2.1.2.13, 1.1.1.305
  UDP-alpha-D-glucuronate + NAD(+) = UDP-beta-L-threo-pentopyranos-4-ulose + CO2 + NADH [RHEA:24702]
  UDP-4-amino-4-deoxy-beta-L-arabinose + (6R)-10-formyltetrahydrofolate = UDP-4-deoxy-4-formamido-beta-L-arabinose + (6S)-5,6,7,8-tetrahydrofolate + H(+) [RHEA:24706]
  Function: Bifunctional enzyme that catalyzes the oxidative decarboxylation of UDP-glucuronic acid (UDP-GlcUA) to UDP-4-keto-arabinose (UDP-Ara4O) and the addition of a formyl group to UDP-4-amino-4-deoxy-L-arabinose (UDP-L-Ara4N) to form UDP-L-4-formamido-arabinose (UDP-L-Ara4FN). The modified arabinose is attached to lipid A and is required for resistance to polymyxin and cationic antimicrobial peptides.
  Evidence for the pathway: by sequence model
Step 2 of 3: UDP-4-amino-4-deoxy-L-arabinose--oxoglutarate aminotransferase, gene arnB (Spro_2154), UniProt A8GDR5, EC 2.6.1.87
  UDP-4-amino-4-deoxy-beta-L-arabinose + 2-oxoglutarate = UDP-beta-L-threo-pentopyranos-4-ulose + L-glutamate [RHEA:24710]
  Cofactors: pyridoxal 5'-phosphate
  Function: Catalyzes the conversion of UDP-4-keto-arabinose (UDP-Ara4O) to UDP-4-amino-4-deoxy-L-arabinose (UDP-L-Ara4N). The modified arabinose is attached to lipid A and is required for resistance to polymyxin and cationic antimicrobial peptides.
  Evidence for the pathway: by sequence model
Step 3 of 3: Bifunctional polymyxin resistance protein ArnA, gene arnA (Spro_2156), UniProt A8GDR7, EC 2.1.2.13, 1.1.1.305
  UDP-alpha-D-glucuronate + NAD(+) = UDP-beta-L-threo-pentopyranos-4-ulose + CO2 + NADH [RHEA:24702]
  UDP-4-amino-4-deoxy-beta-L-arabinose + (6R)-10-formyltetrahydrofolate = UDP-4-deoxy-4-formamido-beta-L-arabinose + (6S)-5,6,7,8-tetrahydrofolate + H(+) [RHEA:24706]
  Function: Bifunctional enzyme that catalyzes the oxidative decarboxylation of UDP-glucuronic acid (UDP-GlcUA) to UDP-4-keto-arabinose (UDP-Ara4O) and the addition of a formyl group to UDP-4-amino-4-deoxy-L-arabinose (UDP-L-Ara4N) to form UDP-L-4-formamido-arabinose (UDP-L-Ara4FN). The modified arabinose is attached to lipid A and is required for resistance to polymyxin and cationic antimicrobial peptides.
  Evidence for the pathway: by sequence model
